T-box(Ala) - Clostridiaceae
Clostridiaceae, RegPrecise 3

Biological process: Amino acid metabolism
Effector: Ala-tRNA
Regulator family: RF00230
Regulator type: RNA regulatory element
Genomes: Clostridium beijerincki NCIMB 8052 (3 genes); Clostridium perfringens ATCC 13124 (3 genes); Clostridium tetani E88 (1 genes); Clostridium acetobutylicum ATCC 824 (1 genes); Clostridium difficile 630 (1 genes); Clostridium sp. OhILAs (1 genes); Clostridium phytofermentans ISDg (1 genes); Clostridium novyi NT (3 genes); Clostridium cellulolyticum H10 (3 genes); Clostridium botulinum A str. ATCC 3502 (1 genes); Clostridium leptum DSM 753 (1 genes); Clostridium kluyveri DSM 555 (1 genes); Clostridium bartlettii DSM 16795 (1 genes); Clostridium butyricum 5521 (3 genes); Clostridium hiranonis DSM 13275 (1 genes)

Regulated gene orthologs, most conserved first:
- alaS (Alanyl-tRNA synthetase (EC 6.1.1.7)): 15 of 15 genomes (Cbei_1104, CPF_2033, CTC01055, CAC1678, CD1282, Clos_1666, null, NT01CX_2280, Ccel_2096, CBO2564, CLOLEP_01892, CKL_1324, CLOBAR_02185, CBY_2616, CLOHIR_01199)
- alaR (Transcriptional regulator, AsnC family): 5 of 15 genomes (Cbei_4150, CPF_0706, NT01CX_1456, Ccel_2209, CBY_3896)
- alaT (aminotransferase, class I/II): 5 of 15 genomes (Cbei_4149, CPF_0707, NT01CX_1457, Ccel_2208, CBY_3895)
